Pathway: tetrahydrofolate interconversion
Organism: Porphyromonas gingivalis (strain ATCC 33277 / DSM 20709 / CIP 103683 / JCM 12257 / NCTC 11834 / 2561)

Class: One-carbon metabolism

Member: Serine hydroxymethyltransferase, gene glyA (PGN_0038), UniProt B2RGR2, EC 2.1.2.1
  (6R)-5,10-methylene-5,6,7,8-tetrahydrofolate + glycine + H2O = (6S)-5,6,7,8-tetrahydrofolate + L-serine [RHEA:15481]
  Cofactors: pyridoxal 5'-phosphate
  Location: Cytoplasm
  Function: Catalyzes the reversible interconversion of serine and glycine with tetrahydrofolate (THF) serving as the one-carbon carrier. This reaction serves as the major source of one-carbon groups required for the biosynthesis of purines, thymidylate, methionine, and other important biomolecules. Also exhibits THF-independent aldolase activity toward beta-hydroxyamino acids, producing glycine and aldehydes, via a retro-aldol mechanism.
  Evidence for the pathway: by sequence model
